borD
Escherichia coli K-12 MG1655, RegulonDB 14.5

Location: 578600-578893, reverse strand
Promoter sequences: the transcription start is the capital letter

Genes in order:
1. borD (b0557): DLP12 prophage; prophage lipoprotein BorD

Transcription units:
- borD, from promoter borDp, start -28 from borD, sequence atatgaaatttcaactcattgtttagggtttgtttaattttctacacatacgattctgcgAacttcaaaaagcatcgggaa; activated by PhoP-phosphorylated. Unrated evidence.
